mosapride
organism not stated, Comparative Toxicogenomics Database, MeSH C062720

Interactions in context:
- mosapride binds to and results in increased activity of HTR4 protein (PMID 23330973)
